Non-pharmaceutical interventions restore proper signaling within the HPA axis and between higher structures
Potential Mechanisms Underlying Centralized Pain and Emerging Therapeutic Interventions. Olivia C. Eller-Smith, et al. Front Cell Neurosci. 2018;12:35. PMC5816755, F3

Non-pharmaceutical interventions restore proper signaling within the HPA axis and between higher structures. Exercise increases dendritic complexity and BDNF expression in the hippocampus, which restores negative input onto the hypothalamus to restore proper HPA axis output (1). Decreased CRF release stabilizes MC activation and infiltration associated with chronic pain disorders (2), thereby reducing peripheral nociceptive input. Exercise influences the descending pain pathway, likely through release of endogenous opioids, increasing neuronal activity, and balancing excitatory and inhibitory transmission (3). Cognitive behavioral therapy (CBT) alters the intrinsic functional connectivity (iFC) between brain regions associated with pain management, including connections between the prefontal cortex (PFC) and amygdala and somatosensory cortex and the basal ganglia network (BGN) (4). Cortical and hippocampal gray matter densities are also increased in patients following CBT (5).
